# EEF2K
Organism: Homo sapiens
Identifier: O00418
Protein name: Eukaryotic elongation factor 2 kinase

Regulation collected from pathway and interaction resources:
- EEF2K (Eukaryotic elongation factor 2 kinase) inhibits EEF2K [HINT, PhosphoSite, SIGNOR, iPTMnet, phosphoELM; PMID 37068230, 12171600, 14709557, 11500364, 22329831, 24732796, 25012662, 25670349, 27956550, 29800565, 22669845]
- CALM1 (Calmodulin-1) activates EEF2K [CA1, Cui2007, HINT, SIGNOR, Wang; PMID 3693353, 3906654, 27499441, 35857468, 37068230, 37172726, 11015200]
- RPS6KB1 (Ribosomal protein S6 kinase beta-1) inhibits EEF2K [CA1, Cui2007, HPRD, HPRD-phos, Kinexus, NCI-PID, PhosphoNetworks, PhosphoPoint, PhosphoSite, REACH, Reactome, SIGNOR, Sparser, Wang, dbPTM, iPTMnet, phosphoELM; PMID 11500364, 11171059, 14709557, 15024086, 18583310, 21203441, 23102376]
- CDK1 (Cyclin-dependent kinase 1) inhibits EEF2K [ELM, PhosphoSite, REACH, SIGNOR, SPIKE, Sparser, dbPTM, iPTMnet; PMID 18337751, 11500363, 12171600, 14709557, 20012461]
- PRKAA1 (5'-AMP-activated protein kinase catalytic subunit alpha-1) activates (majority of sources) or inhibits EEF2K [HPRD, HPRD-phos, PhosphoPoint, PhosphoSite, SIGNOR, iPTMnet, phosphoELM; PMID 11171059, 11500364, 14709557, 15024086, 22669845]
- RPS6KA3 (Ribosomal protein S6 kinase alpha-3) acts on EEF2K [Kinexus, NetworKIN, PhosphoPoint, PhosphoSite; PMID 11171059, 11500364, 14709557, 15024086, 17570479]
- MAPK13 (Mitogen-activated protein kinase 13) inhibits (majority of sources) or activates EEF2K [Cui2007, HPRD, HPRD-phos, Kinexus, NCI-PID, PhosphoNetworks, PhosphoPoint, PhosphoSite, REACH, SIGNOR, Wang, dbPTM, iPTMnet, phosphoELM; PMID 12171600, 11500363, 14709557, 18337751]
- PRKAA2 (5'-AMP-activated protein kinase catalytic subunit alpha-2) activates (majority of sources) or inhibits EEF2K [HINT, HPRD, HPRD-phos, PhosphoPoint, PhosphoSite, SIGNOR, dbPTM, iPTMnet, phosphoELM; PMID 11171059, 11500364, 14709557, 15024086]
- PRKACA (cAMP-dependent protein kinase catalytic subunit alpha) activates EEF2K [HPRD, HPRD-phos, KEGG, Kinexus, PhosphoPoint, PhosphoSite, SIGNOR, iPTMnet; PMID 11171059, 11500364, 14709557, 15024086]
- RPS6KA1 (Ribosomal protein S6 kinase alpha-1) inhibits EEF2K [CA1, Cui2007, HPRD, HPRD-phos, Kinexus, PhosphoPoint, PhosphoSite, SIGNOR, SPIKE, Wang, dbPTM, iPTMnet; PMID 11500364, 11171059, 14709557, 15024086]
- RPS6KA2 (Ribosomal protein S6 kinase alpha-2) activates EEF2K [Cui2007, PhosphoPoint, PhosphoSite, Wang; PMID 11171059, 11500364, 14709557, 15024086]
- RPS6KB2 (Ribosomal protein S6 kinase beta-2) acts on EEF2K [HPRD, PhosphoPoint, PhosphoSite, SPIKE, iPTMnet; PMID 11500364, 11171059, 14709557, 15024086]
- TRPM7 (Transient receptor potential cation channel subfamily M member 7) activates EEF2K [HPRD, PhosphoSite, REACH, SIGNOR, dbPTM, iPTMnet, phosphoELM; PMID 21112387, 22216903, 23182879, 32054489]
- CALM2 (Calmodulin-2) activates EEF2K [CA1, Cui2007, SIGNOR, Wang; PMID 3693353, 3906654, 11015200]
- CALM3 (Calmodulin-3) activates EEF2K [CA1, Cui2007, SIGNOR, Wang; PMID 3693353, 3906654, 11015200]
- MAPK14 (Mitogen-activated protein kinase 14) inhibits EEF2K [HPRD, NetworKIN, PhosphoPoint, PhosphoSite, SIGNOR, iPTMnet, phosphoELM; PMID 12171600, 14709557, 17570479]
- MAPK11 (Mitogen-activated protein kinase 11) acts on EEF2K [HPRD, PhosphoPoint, PhosphoSite, iPTMnet, phosphoELM; PMID 12171600, 14709557]
- MAPK12 (Mitogen-activated protein kinase 12) acts on EEF2K [HPRD, PhosphoPoint, PhosphoSite, SIGNOR, iPTMnet, phosphoELM; PMID 12171600, 14709557]
- MAPK8 (Mitogen-activated protein kinase 8) acts on EEF2K [HPRD, PhosphoPoint, PhosphoSite, iPTMnet, phosphoELM; PMID 12171600, 14709557]
- MAPK9 (Mitogen-activated protein kinase 9) acts on EEF2K [HPRD, PhosphoPoint, PhosphoSite, iPTMnet, phosphoELM; PMID 12171600, 14709557]
- MAPKAPK2 (MAP kinase-activated protein kinase 2) acts on EEF2K [HPRD, Kinexus, PhosphoPoint, PhosphoSite, SIGNOR, iPTMnet, phosphoELM; PMID 12171600, 14709557]
- MAPKAPK3 (MAP kinase-activated protein kinase 3) acts on EEF2K [HPRD, Kinexus, PhosphoPoint, PhosphoSite, SIGNOR, iPTMnet, phosphoELM; PMID 12171600, 14709557]
- AKT1S1+DEPTOR+MLST8+MTOR+RPTOR complex inhibits EEF2K [SIGNOR; PMID 35513296]
- FBXW11 (F-box/WD repeat-containing protein 11) inhibits EEF2K [SIGNOR; PMID 22669845]
- MAPKAPK5 (MAP kinase-activated protein kinase 5) acts on EEF2K [HPRD, PhosphoPoint, PhosphoSite, SIGNOR, iPTMnet, phosphoELM; PMID 12171600]
- PRKAA1+PRKAA2+PRKAB1+PRKAB2+PRKAG1+PRKAG2+PRKAG3 complex activates EEF2K [SIGNOR; PMID 22669845]
- PRKAB1 (5'-AMP-activated protein kinase subunit beta-1) acts on EEF2K [dbPTM; PMID 14709557]
- PRKAG2 (5'-AMP-activated protein kinase subunit gamma-2) activates EEF2K [KEGG, SIGNOR; PMID 22669845]
- Signalling regulators without a cited paper, each acts on EEF2K: MTOR [HPRD, PhosphoSite, iPTMnet, phosphoELM]
- Signalling regulators without a cited paper, each activates EEF2K: PRKCA [KEGG]
- AR (Androgen receptor) regulates transcription of EEF2K [HTRIdb; PMID 20610535]
- hsa-miR-22-3p targets the mRNA of EEF2K [miRTarBase; PMID 33614241]
- Small molecules without a cited paper, each acts on EEF2K: 208908 [CancerDrugsDB]
- Phosphorylation at Tyr69 by DEPTOR [SIGNOR; PMID 35513296]; MLST8 [SIGNOR; PMID 35513296]; RPTOR [SIGNOR; PMID 35513296]; AKT1S1 [SIGNOR; PMID 35513296]; MTOR [SIGNOR; PMID 35513296]
- Phosphorylation at Ser70 by DEPTOR [SIGNOR; PMID 35513296]; MLST8 [SIGNOR; PMID 35513296]; RPTOR [SIGNOR; PMID 35513296]; AKT1S1 [SIGNOR; PMID 35513296]; MTOR [SIGNOR; PMID 35513296]
- Phosphorylation at Ser72 by DEPTOR [HPRD, PhosphoSite, SIGNOR, phosphoELM; PMID 35513296]; MLST8 [HPRD, PhosphoSite, SIGNOR, phosphoELM; PMID 35513296]; RPTOR [HPRD, PhosphoSite, SIGNOR, phosphoELM; PMID 35513296]; AKT1S1 [HPRD, PhosphoSite, SIGNOR, phosphoELM; PMID 35513296]; MTOR [HPRD, PhosphoSite, SIGNOR, phosphoELM; PMID 35513296]
- Phosphorylation at Ser74 by DEPTOR [HPRD, PhosphoSite, SIGNOR, phosphoELM; PMID 35513296]; MLST8 [HPRD, PhosphoSite, SIGNOR, phosphoELM; PMID 35513296]; RPTOR [HPRD, PhosphoSite, SIGNOR, phosphoELM; PMID 35513296]; AKT1S1 [HPRD, PhosphoSite, SIGNOR, phosphoELM; PMID 35513296]; MTOR [HPRD, PhosphoSite, SIGNOR, phosphoELM; PMID 35513296]
- Phosphorylation at Ser78 by PRKAA2 [HPRD, KEA, PhosphoSite, SIGNOR, phosphoELM; PMID 14709557, 15024086]; PRKAA1 [HPRD, KEA, PhosphoSite, SIGNOR, phosphoELM; PMID 14709557, 15024086]; TRPM7 [HPRD, PhosphoSite, REACH, SIGNOR, dbPTM, phosphoELM; PMID 21112387]; PRKACA [KEA; PMID 14709557]; EEF2K [PhosphoSite, RLIMS-P; PMID 22216903]
- Phosphorylation at Thr348 by EEF2K [HPRD, PhosphoSite, RLIMS-P, phosphoELM; PMID 22115317, 22216903, 22329831, 25670349, 26806303]
- Phosphorylation at Thr353 by EEF2K [PhosphoSite, RLIMS-P; PMID 22216903]
- Phosphorylation at Ser359 by MAPK13 [HPRD, KEA, NCI-PID, PhosphoSite, REACH, SIGNOR, dbPTM, phosphoELM; PMID 11500363, 12171600, 14709557, 18337751]; CDK1 [PhosphoSite, REACH, SIGNOR, Sparser, dbPTM; PMID 18337751, 20012461, 11500363]
- Phosphorylation at Ser366 by RPS6KA1 [HPRD, KEA, NCI-PID, PhosphoSite, REACH, Reactome, SIGNOR, Sparser, dbPTM; PMID 11171059, 11500364, 14709557, 15024086, 18583310, 21203441, 23102376]; RPS6KB1 [HPRD, KEA, NCI-PID, PhosphoSite, REACH, Reactome, SIGNOR, Sparser, dbPTM; PMID 11171059, 11500364, 14709557, 15024086, 18583310, 21203441, 23102376]; RPS6KA3 [KEA; PMID 11171059, 11500364, 14709557, 15024086, 17570479]; PRKAA2 [HPRD, KEA, SIGNOR; PMID 11171059, 11500364, 14709557, 15024086]; PRKACA [HPRD, KEA, SIGNOR; PMID 11171059, 11500364, 14709557, 15024086]; PRKAA1 [HPRD, KEA, SIGNOR; PMID 11171059, 11500364, 14709557, 15024086]; RPS6KB2 [KEA, PhosphoSite; PMID 11171059, 11500364, 14709557, 15024086]; RPS6KA2 [KEA; PMID 11171059, 11500364, 14709557, 15024086]; EEF2K [PhosphoSite, RLIMS-P; PMID 22216903]
- Phosphorylation at Ser377 by MAPKAPK2 [HPRD, KEA, PhosphoSite, SIGNOR, phosphoELM; PMID 12171600, 14709557]; MAPKAPK3 [HPRD, KEA, PhosphoSite, SIGNOR, phosphoELM; PMID 12171600, 14709557]; MAPKAPK5 [HPRD, KEA, PhosphoSite, SIGNOR, phosphoELM; PMID 12171600]
- Phosphorylation at Ser396 by MAPK13 [HPRD, KEA, PhosphoNetworks, PhosphoSite, SIGNOR, phosphoELM; PMID 12171600, 14709557, 11500363]; EEF2K [HPRD, KEA, PhosphoSite, phosphoELM; PMID 12171600, 14709557]; MAPK14 [HPRD, KEA, PhosphoSite, SIGNOR, phosphoELM; PMID 12171600, 14709557]; MAPK12 [HPRD, KEA, PhosphoSite, SIGNOR, phosphoELM; PMID 12171600, 14709557]; MAPK11 [HPRD, KEA, PhosphoSite, phosphoELM; PMID 12171600, 14709557]; MAPK8 [HPRD, KEA, PhosphoSite, phosphoELM; PMID 12171600, 14709557]; MAPK9 [HPRD, KEA, PhosphoSite, phosphoELM; PMID 12171600, 14709557]
- Phosphorylation at Ser398 by PRKAB1 [HPRD, KEA, PhosphoSite, SIGNOR, dbPTM, phosphoELM; PMID 14709557, 15024086, 22669845]; PRKAA2 [HPRD, KEA, PhosphoSite, SIGNOR, dbPTM, phosphoELM; PMID 14709557, 15024086, 22669845]; PRKAA1 [HPRD, KEA, PhosphoSite, SIGNOR, phosphoELM; PMID 14709557, 15024086, 22669845]; PRKACA [KEA; PMID 14709557]; PRKAG2 [SIGNOR; PMID 22669845]; PRKAG1 [SIGNOR; PMID 22669845]; PRKAG3 [SIGNOR; PMID 22669845]; PRKAB2 [SIGNOR; PMID 22669845]
- Phosphorylation at Ser441 by EEF2K [PhosphoSite]
- Phosphorylation at Ser445 by EEF2K [HPRD, PhosphoSite, RLIMS-P, SIGNOR, phosphoELM; PMID 22216903, 22669845]
- Phosphorylation at Ser474 by EEF2K [HPRD, PhosphoSite, phosphoELM]
- Phosphorylation at Ser500 by PRKACA [HPRD, KEA, PhosphoSite, SIGNOR; PMID 11171059]; EEF2K [HPRD, PhosphoSite, RLIMS-P; PMID 27956550]

Intercellular roles and location: intracellular, receptor